Type: small molecule
Organism: Homo sapiens

Targets:
[this small molecule] up-regulates the activity of NOD2 by binding. PMID 23275943
[this small molecule] up-regulates the activity of TLR2 by binding. PMID 38510686

Regulator: muramyl dipeptide
Identifier: CHEBI:59414